Pathway figure: Mitogen-activated protein kinase (MAPK) inhibitor efficiency based on mutational status—cause of resistance and weak spots
Paper: A Comprehensive Review on MAPK: A Promising Therapeutic Target in Cancer. Cornelia Braicu, et al. Cancers (Basel). 2019 Oct;11(10):1618. PMC6827047, F2
Text mining of the figure suggests these Homo sapiens genes: BRAF, MAPK1, MAPK3, KRAS, MAP2K1, MAP2K2

Caption: Mitogen-activated protein kinase (MAPK) inhibitor efficiency based on mutational status—cause of resistance and weak spots. Treatment resistance is a reoccurring problem in the case of MAPK pathway inhibitors. The post-treatment acquirement or selection of tumor cells with new mutations renders the treatment useless. In the case of KRAS, BRAF, and MEK inhibitors, mutations in any of these two components can determine therapeutic resistance and relapse. Targeting ERK can become a true Achilles heel in treating cancers with MAPK signaling alterations, as ERK inhibitors target specifically downstream of the signaling cascade, with no regard of the mutational status of the upstream components (e.g., KRAS and BRAF) (KRAS: Kirsten rat sarcoma viral oncogene homolog; BRAF: B-Raf proto-oncogene serine/threonine kinase; ERK:extracellular regulated MAP kinase).
